Organism: Mus musculus

Ligands in cell-cell communication lists:
- Progesterone (made or released through Hsd3b1): listed by CellChatDB v2; Progesterone signalling; non-protein signaling

Receptor: Catsper3+Catsperb